YLF2 (SGD:S000001006)
GO-CAM causal activity model. Organism: Saccharomyces cerevisiae S288C.

Annotated activities:
- YLF2 has GTP binding [PMID 8021936]
- YLF2 has no recorded biological process [GO_REF:0000015]
Other statements:
- YLF2 (located in mitochondrion) [PMID 14562095]